GDP-D-perosamine biosynthesis

Source: MetaCyc pathway diagram

Processes:
1. GDP-α-D-mannose => GDP-4-dehydro-α-D-rhamnose + H2O
   catalysed by: Gmd; Gmd (needs or is activated by Ca2+, Mg2+, NADP+) (inhibited by GDP-L-fucose, p-chloromercuriphenylsulfonate, GDP-α-D-glucose); CanM; GDP-mannose 4,6-dehydratase; RfbD
2. GDP-4-dehydro-α-D-rhamnose + glu => 2-oxoglutarate + GDP-α-D-perosamine
   catalysed by: RfbE (needs or is activated by PLP, Mg2+)

Identifier: PWY-5739
